Thiamine diphosphate biosynthesis in Staphylococcus aureus (strain MRSA252)

Class: Cofactor biosynthesis

Member: Aminopyrimidine aminohydrolase, gene tenA (SAR2183), UniProt Q6GEY1, EC 3.5.99.2
  4-amino-5-aminomethyl-2-methylpyrimidine + H2O = 4-amino-5-hydroxymethyl-2-methylpyrimidine + NH4(+) [RHEA:31799]
  thiamine + H2O = 5-(2-hydroxyethyl)-4-methylthiazole + 4-amino-5-hydroxymethyl-2-methylpyrimidine + H(+) [RHEA:17509] PMID:24311574
  Evidence for the pathway: by similarity
Member: Probable tRNA sulfurtransferase, gene thiI (SAR1793), UniProt Q6GFZ2, EC 2.8.1.4
  [ThiI sulfur-carrier protein]-S-sulfanyl-L-cysteine + a uridine in tRNA + 2 reduced [2Fe-2S]-[ferredoxin] + ATP + H(+) = [ThiI sulfur-carrier protein]-L-cysteine + a 4-thiouridine in tRNA + 2 oxidized [2Fe-2S]-[ferredoxin] + AMP + diphosphate [RHEA:24176]
  [ThiS sulfur-carrier protein]-C-terminal Gly-Gly-AMP + S-sulfanyl-L-cysteinyl-[cysteine desulfurase] + AH2 = [ThiS sulfur-carrier protein]-C-terminal-Gly-aminoethanethioate + L-cysteinyl-[cysteine desulfurase] + A + AMP + 2 H(+) [RHEA:43340]
  Location: Cytoplasm
  Function: Catalyzes the ATP-dependent transfer of a sulfur to tRNA to produce 4-thiouridine in position 8 of tRNAs, which functions as a near-UV photosensor. Also catalyzes the transfer of sulfur to the sulfur carrier protein ThiS, forming ThiS-thiocarboxylate. This is a step in the synthesis of thiazole, in the thiamine biosynthesis pathway. The sulfur is donated as persulfide by IscS.
  Evidence for the pathway: by sequence model

Sub-pathway: 4-amino-2-methyl-5-diphosphomethylpyrimidine from 5-amino-1-(5-phospho-D-ribosyl)imidazole
Step 2 of 3: Hydroxymethylpyrimidine/phosphomethylpyrimidine kinase, gene thiD (SAR2182), UniProt Q6GEY2, EC 2.7.1.49, 2.7.4.7
  4-amino-5-hydroxymethyl-2-methylpyrimidine + ATP = 4-amino-2-methyl-5-(phosphooxymethyl)pyrimidine + ADP + H(+) [RHEA:23096]
  4-amino-2-methyl-5-(phosphooxymethyl)pyrimidine + ATP = 4-amino-2-methyl-5-(diphosphooxymethyl)pyrimidine + ADP [RHEA:19893]
Step 3 of 3: Hydroxymethylpyrimidine/phosphomethylpyrimidine kinase, gene thiD (SAR2182), UniProt Q6GEY2, EC 2.7.1.49, 2.7.4.7
  4-amino-5-hydroxymethyl-2-methylpyrimidine + ATP = 4-amino-2-methyl-5-(phosphooxymethyl)pyrimidine + ADP + H(+) [RHEA:23096]
  4-amino-2-methyl-5-(phosphooxymethyl)pyrimidine + ATP = 4-amino-2-methyl-5-(diphosphooxymethyl)pyrimidine + ADP [RHEA:19893]

Sub-pathway: 4-methyl-5-(2-phosphoethyl)-thiazole from 5-(2-hydroxyethyl)-4-methylthiazole
Step 1 of 1: Hydroxyethylthiazole kinase, gene thiM (SAR2181), UniProt Q6GEY3, EC 2.7.1.50
  5-(2-hydroxyethyl)-4-methylthiazole + ATP = 4-methyl-5-(2-phosphooxyethyl)-thiazole + ADP + H(+) [RHEA:24212]
  Cofactors: Mg(2+)
  Evidence for the pathway: by sequence model

Sub-pathway: thiamine phosphate from 4-amino-2-methyl-5-diphosphomethylpyrimidine and 4-methyl-5-(2-phosphoethyl)-thiazole
Step 1 of 1: Thiamine-phosphate synthase, gene thiE (SAR2180), UniProt Q6GEY4, EC 2.5.1.3
  2-[(2R,5Z)-2-carboxy-4-methylthiazol-5(2H)-ylidene]ethyl phosphate + 4-amino-2-methyl-5-(diphosphooxymethyl)pyrimidine + 2 H(+) = thiamine phosphate + CO2 + diphosphate [RHEA:47844]
  2-(2-carboxy-4-methylthiazol-5-yl)ethyl phosphate + 4-amino-2-methyl-5-(diphosphooxymethyl)pyrimidine + 2 H(+) = thiamine phosphate + CO2 + diphosphate [RHEA:47848]
  4-methyl-5-(2-phosphooxyethyl)-thiazole + 4-amino-2-methyl-5-(diphosphooxymethyl)pyrimidine + H(+) = thiamine phosphate + diphosphate [RHEA:22328]
  Cofactors: Mg(2+)
  Evidence for the pathway: by sequence model
